LDLRAP1 (low density lipoprotein receptor adaptor protein 1)
Signalling relations curated in SPIKE. Organism: Homo sapiens.

- Upstream: ATM regulates (effect not stated) LDLRAP1 by phosphorylation [Matsuoka 2007, PMID 17525332]
- Interacts with: LRP2 (IP) [PMID 16713569]; TFAP2A (IP) [PMID 16189514]; AP2B1 (IP) [PMID 16189514]